limonene-1,2-epoxide hydrolase
Rhea reaction RHEA:10700

Enzyme classification: EC 3.3.2.8, limonene-1,2-epoxide hydrolase
Equation: limonene 1,2-epoxide + H2O = limonene-1,2-diol
Left side:
- limonene 1,2-epoxide: CHEBI:16431; formula C10H16O, charge 0; SMILES C=C(C)C1CCC2(C)OC2C1
- H2O [water]: CHEBI:15377; formula H2O, charge 0; SMILES O
Right side:
- limonene-1,2-diol: CHEBI:17219; formula C10H18O2, charge 0; SMILES C=C(C)C1CCC(C)(O)C(O)C1
Reaction SMILES (left to right): C=C(C)C1CCC2(C)OC2C1.[H]O[H]>>C=C(C)C1CCC(C)(O)C(O)C1
Status: approved, chemically balanced.
Gene Ontology function: GO:0018744 limonene-1,2-epoxide hydrolase activity
Cross-references: MetaCyc RXN-9412; KEGG R05784
Comment: Published in: "Substrate specificity and stereospecifity of limonene-1,2-epoxide hydrolase from Rhodococcus erythropolis DCL14; an enzyme showing sequential and enantioconvergent substrate conversion" Van der Werf, M.J.; Orru, R.V.A.; Overkamp, K.M.; Swarts, H.J.; Ospiran, I.; Steinreiber, A.; de Bont, J.A.M.; Faber, K.; Appl. Microbiol. Biotechnol. 52, 380-385 (1999)

Enzymes curated in Swiss-Prot (1 proteins, 1 organisms):
- Rhodococcus erythropolis (Arthrobacter picolinophilus): limA, Limonene-1,2-epoxide hydrolase (Q9ZAG3; experimental; PMID:9748436)

Literature: PMID:21925621, PMID:9748436, PMID:9827564, PMID:12773375, PMID:10224006
